References for The Intermembrane Phospholipid Translocase (IMPL-T) Family (TC 9.A.69)

Isom, G.L., N. Coudray, M.R. MacRae, C.T. McManus, D.C. Ekiert, and G. Bhabha. (2020). LetB Structure Reveals a Tunnel for Lipid Transport across the Bacterial Envelope. Cell 181: 653-664.e19.
Malinverni, J.C. and T.J. Silhavy. (2009). An ABC transport system that maintains lipid asymmetry in the gram-negative outer membrane. Proc. Natl. Acad. Sci. USA 106: 8009-8014.
Nakayama, T. and Q.M. Zhang-Akiyama. (2016). pqiABC and yebST, putative mce operons of Escherichia coli, encode transport pathways and contribute to membrane integrity. J. Bacteriol. [Epub: Ahead of Print]
Santarossa, C.C., Y. Li, S. Yousef, H.S. Hasdemir, C.C. Rodriguez, M.B. Haase, M. Baek, N. Coudray, J.G. Pavek, K.N. Focke, A.L. Silverberg, C. Bautista, J. Yeh, M.T. Marty, D. Baker, E. Tajkhorshid, D.C. Ekiert, and G. Bhabha. (2025). LetA defines a structurally distinct transporter family involved in lipid trafficking. bioRxiv.